ZNF521 (zinc finger protein 521)
Homo sapiens, CollecTRI

Content: signed transcription factor to target gene interactions collected from curated and text-mined resources

Repressed targets (3):
- BCL2 (BCL2 apoptosis regulator): GEREDB; PMID 20951345
- CCND1 (cyclin D1): GEREDB; PMID 20951345
- ZNF423 (zinc finger protein 423): ExTRI (sign from the factor's usual mode); PMID 24891617
